Organism: Nostoc punctiforme (strain ATCC 29133 / PCC 73102)

Sub-pathway: (S)-tetrahydrodipicolinate from L-aspartate
Step 3 of 4: 4-hydroxy-tetrahydrodipicolinate synthase, gene dapA (Npun_R0847), UniProt B2IT87, EC 4.3.3.7
  L-aspartate 4-semialdehyde + pyruvate = (2S,4S)-4-hydroxy-2,3,4,5-tetrahydrodipicolinate + H2O + H(+) [RHEA:34171]
  Location: Cytoplasm
  Function: Catalyzes the condensation of (S)-aspartate-beta-semialdehyde [(S)-ASA] and pyruvate to 4-hydroxy-tetrahydrodipicolinate (HTPA).
  Evidence for the pathway: by sequence model
Step 4 of 4: 4-hydroxy-tetrahydrodipicolinate reductase, gene dapB (Npun_F4916), UniProt B2J0A9, EC 1.17.1.8
  (S)-2,3,4,5-tetrahydrodipicolinate + NAD(+) + H2O = (2S,4S)-4-hydroxy-2,3,4,5-tetrahydrodipicolinate + NADH + H(+) [RHEA:35323]
  (S)-2,3,4,5-tetrahydrodipicolinate + NADP(+) + H2O = (2S,4S)-4-hydroxy-2,3,4,5-tetrahydrodipicolinate + NADPH + H(+) [RHEA:35331]
  Location: Cytoplasm
  Function: Catalyzes the conversion of 4-hydroxy-tetrahydrodipicolinate (HTPA) to tetrahydrodipicolinate.
  Evidence for the pathway: by sequence model

Sub-pathway: LL-2,6-diaminopimelate from (S)-tetrahydrodipicolinate (aminotransferase route)
Step 1 of 1: LL-diaminopimelate aminotransferase, gene dapL (Npun_R3615), UniProt B2J2U3, EC 2.6.1.83
  (2S,6S)-2,6-diaminopimelate + 2-oxoglutarate = (S)-2,3,4,5-tetrahydrodipicolinate + L-glutamate + H2O + H(+) [RHEA:23988]
  Cofactors: pyridoxal 5'-phosphate
  Evidence for the pathway: by sequence model

Sub-pathway: DL-2,6-diaminopimelate from LL-2,6-diaminopimelate
Step 1 of 1: Diaminopimelate epimerase, gene dapF (Npun_R5229), UniProt B2J3A7, EC 5.1.1.7
  (2S,6S)-2,6-diaminopimelate = meso-2,6-diaminopimelate [RHEA:15393]
  Location: Cytoplasm
  Function: Catalyzes the stereoinversion of LL-2,6-diaminopimelate (L,L-DAP) to meso-diaminopimelate (meso-DAP), a precursor of L-lysine and an essential component of the bacterial peptidoglycan.
  Evidence for the pathway: by sequence model

Pathway: L-lysine biosynthesis via DAP pathway (amino-acid biosynthesis) in Nostoc punctiforme (strain ATCC 29133 / PCC 73102).
